CLEC4C: pathway-derived functional interactions
Reactome functional interaction network. Organism: Homo sapiens.

- CLEC4C is functionally linked, without direction, to [same complex] FCER1G.